F11R: innate immunity interactions
Curated in InnateDB. Organism: Homo sapiens.

Complex of 3 interactors (physical association). pull down, endothelial cell, PMID 17057644
F11R interacts with MIR145 (transcriptional regulation; F11R dna, MIR145 rna). fluorescence technology, epithelial cell, breast adenocarcinoma cell line, PMID 20818426